Relations of Homo sapiens GHDC in Comparative Toxicogenomics Database, through Pathway Commons
Pathway Commons computed the links between genes from records about chemicals. Many just mean that two genes share a chemical or a treatment in the cited papers.

GHDC has its expression controlled by INS [PMID 28628672].
GHDC is affected by 3-isobutyl-1-methyl-7H-xanthine [PMID 28628672]; 4,4'-sulfonyldiphenol [PMID 28628672, 31601247]; FR900359 [PMID 37730182]; N(alpha)-methyl-L-tryptophan [PMID 31054353]; acrylamide [PMID 32763439]; all-trans-retinoic acid [PMID 33167477]; bisphenol A [PMID 28628672]; bisphenol F [PMID 28628672]; cisplatin [PMID 27392435]; copper(II) sulfate [PMID 19549813]; dexamethasone [PMID 28628672]; entinostat [PMID 27188386]; indometacin [PMID 28628672]; ivermectin [PMID 32959892]; ozone [PMID 35430440]; paracetamol [PMID 29067470]; quercetin [PMID 21632981]; rotenone [PMID 29955902]; silicon dioxide [PMID 25895662]; temozolomide [PMID 31758290]; valproic acid [PMID 29154799].